Pathway figure: Synergistic Effect of Everolimus and Chloroquine on Endothelial Cell Number Reduction Is Paralleled by Increased Apoptosis and Reduced Autophagy Occurrence
Paper: The Synergistic Effect of Everolimus and Chloroquine on Endothelial Cell Number Reduction Is Paralleled by Increased Apoptosis and Reduced Autophagy Occurrence. Anna Grimaldi, et al. PLoS One. 2013;8(11):e79658. PMC3823580, F8
Automatic matches of the figure's words to Homo sapiens gene names (unchecked): CLC, MTOR, BCL2, EIF4E, BAX

Caption: (Right part) RAD inhibits mTOR and the downstream anti-apoptotic eIF4E-dependent pathway and, at the same time, causes inactivation of the beclin-1/bcl-2 complex formation inhibiting autophagy. Moreover, RAD induces a slight decrease of the activity of the survival enzymes Erk-1 and 2. (Left part) CLC increases the formation of the beclin-1/bcl-2 complexes thus inhibiting autophagy and, at the same time, induces a slight decrease of the Erk-1/2 activity and increases Akt activity. On these bases, the addition of CLC before RAD to EPCs inhibits autophagy occurrence through association of beclin-1 to bcl-2 and has poor effects on apoptosis as it decreases the activity of the pro-survival Erk-1/2, but increases the activity of the anti-apoptotic Akt. The subsequent addition of RAD potentiates the pro-apoptotic effects of CLC as it enhances the inhibition of Erk-1/2 and inhibits, at downstream levels, the Akt-dependent signalling (activated by CLC). In this way, the sequential treatment with the two agents induces a potent switch from autophagy to apoptosis in EPCs.
